oleanolate 3-O-glucosyltransferase
EC 2.4.1.368
Class: Transferases > Glycosyltransferases > Hexosyltransferases
Systematic name: UDP-alpha-D-glucose:oleanolate 3-O-glucosyltransferase
Also called: UGT73C10 (gene name); UGT73C11 (gene name)

## Reaction
  UDP-alpha-D-glucose + oleanolate = UDP + oleanolate 3-O-beta-D-glucoside

## Reactions in KEGG
  UDP-glucose + Oleanolic acid <=> UDP + Oleanolate 3-O-beta-D-glucoside (R12389)

## Substrates
  UDP-alpha-D-glucose; oleanolate

## Products
  UDP; oleanolate 3-O-beta-D-glucoside

## Comment
  The enzyme has been characterized from the saponin-producing crucifer plant Barbarea vulgaris.

## Orthologs
  oleanolate 3-O-glucosyltransferase (UGT73C10_11, K23525)

## History
  EC 2.4.1.368 created 2019

## References
  Augustin JM et al. UDP-glycosyltransferases from the UGT73C subfamily in Barbarea vulgaris catalyze sapogenin 3-O-glucosylation in saponin-mediated insect resistance. Plant Physiol 160:1881-95 (2012) PMID:23027665
